Text mining of the figure suggests these Homo sapiens genes: PRKAR1A, SLC2A4RG, PRKACG, PRKAR2A, PRKACA, PRKAR2B, PRKAR1B, CDC42, PRKACB

Caption: A synthetic GEF re-routes PKA signalling to activate the CDC42 pathway. The Dbl homology–pleckstrin homology domain (DH–PH) from a GEF involved in CDC42 signalling is combined with a PDZ domain and a PKA target peptide. The PDZ domain is normally bound to the target peptide, inactivating the DH–PH. Forskolin activates PKA that phosphorylates the target peptide. Phosphorylation of the target allows the DH–PH to activate CDC42 signalling ().
Paper: Harnessing nature's toolbox: regulatory elements for synthetic biology. Patrick M. Boyle, et al. J R Soc Interface. 2009 Aug 6;6(Suppl 4):S535-S546. PMC2843961, F3
Pathway figure: A synthetic GEF re-routes PKA signalling to activate the CDC42 pathway
